Tessadori-Bicknell-van Haaften syndrome variants: nucleosome assembly
Organism: Homo sapiens. WikiPathways WP5573.
Classified as: epilepsy; disease pathway

Tessadori-Bicknell-van Haaften syndrome: Subset to the TEBINVAD causing genes involved in nucleosome assembly. For an overview of all genes and pathways involved see WP5575.

Steps of the pathway:
- H4C5 [extracellular region] -> Non-Specific Syndromic Intellectual Disability (PMID 35202563)
- H4C3 [extracellular region] -> Non-Specific Syndromic Intellectual Disability (PMID 35202563)
- H4C9 [extracellular region] -> Non-Specific Syndromic Intellectual Disability (PMID 35202563)
- (H2A (H2AC11), H2B) -> (H2A (H2AC11), H2B)
- (H2A (H2AC11), H2B) -> 2xH2A (H2AC11):2xH2B complex
- 2xH2A (H2AC11):2xH2B complex -> 2xH2A (H2AC11):2xH2B:2xH4 (H4C16):2xH3.3 complex (PMID 37808786)
- 2xH2A (H2AC11):2xH2B complex -> 2xH2A (H2AC11):2xH2B:2xH4 (H4C16):2xH3 complex
- ATRX -> H3.3 (PMID 37808786)
- H3.3 -> 2xH4 (H4C16):2xH3.3 complex (PMID 37808786)
- 2xH4 (H4C16):2xH3.3 complex -> 2xH2A (H2AC11):2xH2B complex (PMID 37808786)
- 2xH4 (H4C16):2xH3.3 complex -> 2xH2A (H2AC11):2xH2B complex
- DAXX -> H3.3 (PMID 37808786)
- HIRA -> H3.3 (PMID 37808786)
- H4 (H4C16) binds H3.3
- H4 (H4C16) binds H3.3 (PMID 37808786)
- H4 (H4C16) binds H3
- H3 -> 2xH4 (H4C16):2xH3 complex (PMID 37808786)
- 2xH4 (H4C16):2xH3 complex -> 2xH2A (H2AC11):2xH2B complex
- CAF-1 complex (CHAF1B:RBBP4:CHAF1A complex) -> H3 (PMID 37808786, 25292338)

Also drawn, without a connecting line: H4C1 [extracellular region]; H4C11 [extracellular region]

Gene products (17): DAXX, CHAF1B, H2BC12, ATRX, RBBP4, CHAF1A, HIRA, LOC129996027, H4C1, H4C3, H4C9, H4C5, H4C11, H3, H4C16, H2AC11, H2B

Diagram labels: Legend; TEBIVANED-1 Causing genes; TEBIVANED-2 Causing genes; According to DisGeNET; According to MalaCards; Histone octamers
References:
- Tsunaka Y et al. (2016) Integrated molecular mechanism directing nucleosome reorganization by human FACT. Genes Dev. PMID 26966247
- Sekulic N et al. (2010) The structure of (CENP-A-H4)(2) reveals physical features that mark centromeres. Nature. PMID 20739937
- Tessadori F et al. (2022) Recurrent de novo missense variants across multiple histone H4 genes underlie a neurodevelopmental syndrome. Am J Hum Genet. PMID 35202563
- Okuwaki M et al. (2010) Functional characterization of human nucleosome assembly protein 1-like proteins as histone chaperones. Genes Cells. PMID 20002496
- Ganapathi M et al. (2019) Recessive Rare Variants in Deoxyhypusine Synthase, an Enzyme Involved in the Synthesis of Hypusine, Are Associated with a Neurodevelopmental Disorder. Am J Hum Genet. PMID 30661771
- Yu Z et al. (2015) Histone chaperone CAF-1: essential roles in multi-cellular organism development. Cell Mol Life Sci. PMID 25292338
- Richardson RT et al. (2006) Nuclear autoantigenic sperm protein (NASP), a linker histone chaperone that is required for cell proliferation. J Biol Chem. PMID 16728391
- Feng L et al. (2023) Altered chromatin occupancy of patient-associated H4 mutants misregulate neuronal differentiation. bioRxiv. PMID 37808786